Reaction: hexanoyl-CoA + 2 malonyl-CoA + 2 H(+) = 3,5-dioxodecanoyl-CoA + 2 CO2 + 2 CoA
Mass and charge balanced.
Compounds:
- hexanoyl-CoA (MNXM1103616; chebi:62620), C27H42N7O17P3S, charge -4, SMILES CCCCCC(=O)SCCNC(=O)CCNC(=O)[C@H](O)C(C)(C)COP(=O)([O-])OP(=O)([O-])OC[C@H]1O[C@@H](N2C=NC3=C2N=CN=C3N)[C@H](O)[C@@H]1OP(=O)([O-])[O-]
- malonyl-CoA (MNXM1106093; chebi:57384), C24H33N7O19P3S, charge -5, SMILES CC(C)(COP(=O)([O-])OP(=O)([O-])OC[C@H]1O[C@@H](N2C=NC3=C2N=CN=C3N)[C@H](O)[C@@H]1OP(=O)([O-])[O-])[C@@H](O)C(=O)NCCC(=O)NCCSC(=O)CC(=O)[O-]
- H(+) (MNXM1; mnx:PROTON), H, charge 1, SMILES [H+]
- 3,5-dioxodecanoyl-CoA (MNXM1372597; metacycM:CPD-14687), C31H46N7O19P3S, charge -4, SMILES CCCCCC(=O)CC(=O)CC(=O)SCCNC(=O)CCNC(=O)[C@H](O)C(C)(C)COP(=O)([O-])OP(=O)([O-])OC[C@H]1O[C@@H](N2C=NC3=C2N=CN=C3N)[C@H](O)[C@@H]1OP(=O)([O-])[O-]
- CO2 (MNXM13; chebi:16526), CO2, charge 0, SMILES O=C=O
- CoA (MNXM727276; chebi:57287), C21H32N7O16P3S, charge -4, SMILES CC(C)(COP(=O)([O-])OP(=O)([O-])OC[C@H]1O[C@@H](N2C=NC3=C2N=CN=C3N)[C@H](O)[C@@H]1OP(=O)([O-])[O-])[C@@H](O)C(=O)NCCC(=O)NCCS

The same reaction in each source database:
- MetaCyc: hexanoyl-CoA + 2 malonyl-CoA + 2 H+ => 3,5-dioxodecanoyl-CoA + 2 coenzyme A + 2 CO2

Names: olivetol synthase (triketide synthase)

Source identifiers: MetaCyc RXN-13662
MetaNetX MNXR196731
